Regulator: CLK4
Type: protein
Organism: Homo sapiens
Identifier: Q9HAZ1
Protein name: Dual specificity protein kinase CLK4

Targets:
- CLK4 up-regulates the activity of NR5A1 by phosphorylation at Ser203. PMID 35592512
- CLK4 up-regulates the activity of SRSF1 by phosphorylation. PMID 8617202
- CLK4 down-regulates ABL1 by phosphorylation at Thr735. PMID 18794806
- CLK4 destabilizes MITF by phosphorylation at Tyr360. PMID 35092699